PCDHA7: pathway-derived functional interactions
Reactome functional interaction network. Organism: Homo sapiens.

- PCDHA7 is acted on by [catalysis, same complex, shared input] CTNNB1.
- PCDHA7 is functionally linked, without direction, to [same complex, shared input] ACTA1, ACTA2, ACTB, ACTBL2, ACTC1, ACTG1, ACTG2, CTNNA2.
- PCDHA7 is functionally linked, without direction, to [same complex] CTNNA1, CTNNA3, CTNNAL1.
- PCDHA7 is functionally linked, without direction, to [shared input] CDH1, CDH10, CDH11, CDH12, CDH13, CDH15, CDH16, CDH17, CDH18, CDH19, CDH20, CDH22, CDH23, CDH24, CDH3, CDH4, CDH5, CDH6, CDH7, CDH8, CDH9, CDHR1, CDHR2, CELSR1, CELSR2, CELSR3, DCHS1, FAT1, FAT2, PCDH1, PCDH10, PCDH11X, PCDH11Y, PCDH12, PCDH15, PCDH20, PCDH7, PCDH8, PCDH9, PCDHA1, PCDHA10, PCDHA11, PCDHA12, PCDHA13, PCDHA2, PCDHA3, PCDHA4, PCDHA5, PCDHA6, PCDHA8, PCDHA9, PCDHAC1, PCDHAC2, PCDHB1, PCDHB10, PCDHB11, PCDHB12, PCDHB13, PCDHB14, PCDHB15, PCDHB16, PCDHB2, PCDHB3, PCDHB4, PCDHB5, PCDHB6, PCDHB7, PCDHB8, PCDHGA1, PCDHGA10, PCDHGA11, PCDHGA12, PCDHGA2, PCDHGA3, PCDHGA5, PCDHGA6, PCDHGA7, PCDHGA8, PCDHGB1, PCDHGB2, PCDHGB4, PCDHGB6, PCDHGB7, PCDHGC3, PCDHGC4, PCDHGC5.